Organism: Desulfovibrionales
Source: RegPrecise 3
Regulator type: Transcription factor
Genomes: Desulfovibrio desulfuricans G20 (4 genes); Desulfovibrio vulgaris Hildenborough (4 genes); Desulfovibrio vulgaris str. Miyazaki F (4 genes); Desulfovibrio magneticus RS-1 (4 genes)
Most common sites: GGTGACATATGTTCAT, GTGAACATATGTTAAA, GTTTACATATGTTCAG, AATACCAAATGTCTTT, GTTACCATTTGGAAAA, GGTGACATATGTACGT

Regulated gene orthologs, most conserved first:
- glpR (Glycerol utilization transcriptional regulator, DeoR family): 4 of 4 genomes (Dde_0407, DVU3131, DvMF_0812, DMR_27700)
- glpD (Aerobic glycerol-3-phosphate dehydrogenase (EC 1.1.5.3)): 4 of 4 genomes (Dde_0408, DVU3132, DvMF_0811, DMR_27710)
- glpF (Glycerol uptake facilitator protein): 4 of 4 genomes (Dde_0409, DVU3133, DvMF_0810, DMR_27720)
- glpK (Glycerol kinase (EC 2.7.1.30)): 4 of 4 genomes (Dde_0410, DVU3134, DvMF_0809, DMR_27730)

Regulog: GlpR - Desulfovibrionales
Biological process: Glycerol utilization
Effector: Glycerol 3-phosphate
Regulator family: DeoR
